Organism: Escherichia coli (strain K12 / DH10B)

Sub-pathway: L-valine from pyruvate
Step 2 of 4: Ketol-acid reductoisomerase (NADP(+)), gene ilvC (ECDH10B_3963), UniProt B1X9Z0, EC 1.1.1.86
  (2R)-2,3-dihydroxy-3-methylbutanoate + NADP(+) = (2S)-2-acetolactate + NADPH + H(+) [RHEA:22068]
  (2R,3R)-2,3-dihydroxy-3-methylpentanoate + NADP(+) = (S)-2-ethyl-2-hydroxy-3-oxobutanoate + NADPH + H(+) [RHEA:13493]
  Cofactors: Mg(2+)
  Function: Involved in the biosynthesis of branched-chain amino acids (BCAA). Catalyzes an alkyl-migration followed by a ketol-acid reduction of (S)-2-acetolactate (S2AL) to yield (R)-2,3-dihydroxy-isovalerate. In the isomerase reaction, S2AL is rearranged via a Mg-dependent methyl migration to produce 3-hydroxy-3-methyl-2-ketobutyrate (HMKB). In the reductase reaction, this 2-ketoacid undergoes a metal-dependent reduction by NADPH to yield (R)-2,3-dihydroxy-isovalerate.
  Evidence for the pathway: by sequence model

Pathway: L-valine biosynthesis (amino-acid biosynthesis) in Escherichia coli (strain K12 / DH10B).
